red chlorophyll catabolite (cpd40040) in ModelSEED biochemistry

formula C35H37N4O7, charge -1; SMILES C=CC1=C(C)/C(=C/C2=N/C(=C3\c4[nH]c(Cc5[nH]c(C=O)c(C)c5CC)c(C)c4C(=O)C3C(=O)OC)[C@@H](CCC(=O)[O-])[C@@H]2C)NC1=O; InChIKey ZDEZVOKVUGXDCZ-YGNJKYSHSA-M

Synonyms: 3-{(2Z,3S,4S)-5-[(Z)-(4-ethenyl-3-methyl-5-oxo-1,5-dihydro-2H-pyrrol-2-ylidene)methyl]-2-[2-[(3-ethyl-5-formyl-4-methyl-1H-pyrrol-2-yl)methyl]-5-methoxycarbonyl-3-methyl-4-oxo-4,5-dihydrocyclopenta[b]pyrrol-5-id-6(1H)-ylidene]-4-methyl-3,4-dihydro-2H-pyrrol-3-yl}propanoate

ChEBI 58716

Formed in:
- Primary fluorescent chlorophyll catabolite + 2 oxidized [2Fe-2S]-[ferredoxin] <=> 3 H+ + red chlorophyll catabolite + 2 reduced [2Fe-2S]-[ferredoxin] (rxn49641)
- NADPH + O2 + H+ + Pheophorbide a => NADP + red chlorophyll catabolite (rxn49642)
- O2 + 2 H+ + Pheophorbide a + 2 reduced [2Fe-2S]-[ferredoxin] <=> red chlorophyll catabolite + 2 oxidized [2Fe-2S]-[ferredoxin] (rxn52559)
- H2O + epoxypheophorbide a <=> H+ + red chlorophyll catabolite (rxn52564)